Tretinoin (part 9 of 10)
Mus musculus, Comparative Toxicogenomics Database, MeSH D014212

- [mono-(2-ethylhexyl)phthalate co-treated with Tretinoin] results in increased expression of STMN2 mRNA (PMID 36189433)
- [mono-(2-ethylhexyl)phthalate co-treated with Tretinoin] results in decreased expression of STMN4 mRNA (PMID 36189433)
- AGN 193109 inhibits the reaction [Tretinoin results in increased expression of STRA8 mRNA] (PMID 16574651)
- [bisphenol F co-treated with Tretinoin] results in decreased expression of STRA8 mRNA (PMID 30951980)
- [bisphenol S co-treated with Tretinoin] results in decreased expression of STRA8 mRNA (PMID 30951980)
- [mono-(2-ethylhexyl)phthalate co-treated with Tretinoin] results in increased expression of STRA8 mRNA (PMID 36189433)
- [mono-(2-ethylhexyl)phthalate co-treated with Tretinoin] results in decreased expression of STRC mRNA (PMID 36189433)
- [mono-(2-ethylhexyl)phthalate co-treated with Tretinoin] results in decreased expression of STRIP2 mRNA (PMID 36189433)
- [bisphenol S co-treated with Tretinoin] results in decreased expression of SULF1 mRNA (PMID 30951980)
- [mono-(2-ethylhexyl)phthalate co-treated with Tretinoin] results in decreased expression of SULT2B1 mRNA (PMID 36189433)
- [mono-(2-ethylhexyl)phthalate co-treated with Tretinoin] results in decreased expression of SV2C mRNA (PMID 36189433)
- [bisphenol A co-treated with Tretinoin] results in decreased expression of SVEP1 mRNA (PMID 30951980)
- [bisphenol F co-treated with Tretinoin] results in decreased expression of SVEP1 mRNA (PMID 30951980)
- [bisphenol S co-treated with Tretinoin] results in decreased expression of SVEP1 mRNA (PMID 30951980)
- [mono-(2-ethylhexyl)phthalate co-treated with Tretinoin] results in decreased expression of SYCE1L mRNA (PMID 36189433)
- AGN 193109 inhibits the reaction [Tretinoin results in increased expression of SYCP3 mRNA] (PMID 16574651)
- [mono-(2-ethylhexyl)phthalate co-treated with Tretinoin] results in decreased expression of SYNA mRNA (PMID 36189433)
- [mono-(2-ethylhexyl)phthalate co-treated with Tretinoin] results in increased expression of SYNGR4 mRNA (PMID 36189433)
- [mono-(2-ethylhexyl)phthalate co-treated with Tretinoin] results in increased expression of SYNPR mRNA (PMID 36189433)
- [mono-(2-ethylhexyl)phthalate co-treated with Tretinoin] results in decreased expression of SYT1 mRNA (PMID 36189433)
- [mono-(2-ethylhexyl)phthalate co-treated with Tretinoin] results in decreased expression of SYT15 mRNA (PMID 36189433)
- [mono-(2-ethylhexyl)phthalate co-treated with Tretinoin] results in decreased expression of SYT2 mRNA (PMID 36189433)
- [mono-(2-ethylhexyl)phthalate co-treated with Tretinoin] results in decreased expression of SYT4 mRNA (PMID 36189433)
- [mono-(2-ethylhexyl)phthalate co-treated with Tretinoin] results in decreased expression of SYT6 mRNA (PMID 36189433)
- [bisphenol A co-treated with Tretinoin] results in decreased expression of SYTL2 mRNA (PMID 30951980)
- [bisphenol F co-treated with Tretinoin] results in decreased expression of SYTL2 mRNA (PMID 30951980)
- [mono-(2-ethylhexyl)phthalate co-treated with Tretinoin] results in decreased expression of SYTL3 mRNA (PMID 36189433)
- [mono-(2-ethylhexyl)phthalate co-treated with Tretinoin] results in increased expression of SYTL5 mRNA (PMID 36189433)
- [bisphenol F co-treated with Tretinoin] results in decreased expression of TACSTD2 mRNA (PMID 30951980)
- [bisphenol S co-treated with Tretinoin] results in decreased expression of TACSTD2 mRNA (PMID 30951980)
- [mono-(2-ethylhexyl)phthalate co-treated with Tretinoin] results in increased expression of TAF7L2 mRNA (PMID 36189433)
- [mono-(2-ethylhexyl)phthalate co-treated with Tretinoin] results in decreased expression of TAFA2 mRNA (PMID 36189433)
- [bisphenol A co-treated with Tretinoin] results in decreased expression of TAGLN mRNA (PMID 30951980)
- [bisphenol F co-treated with Tretinoin] results in decreased expression of TAGLN mRNA (PMID 30951980)
- [bisphenol F co-treated with Tretinoin] results in decreased expression of TAGLN2 mRNA (PMID 30951980)
- TAL1 protein results in decreased susceptibility to Tretinoin (PMID 19230972)
- [bisphenol F co-treated with Tretinoin] results in decreased expression of TANC1 mRNA (PMID 30951980)
- TBX1 gene mutant form affects the abundance of Tretinoin (PMID 16399080)
- [mono-(2-ethylhexyl)phthalate co-treated with Tretinoin] results in increased expression of TBX22 mRNA (PMID 36189433)
- [mono-(2-ethylhexyl)phthalate co-treated with Tretinoin] results in increased expression of TBX3 mRNA (PMID 36189433)
- [mono-(2-ethylhexyl)phthalate co-treated with Tretinoin] results in increased expression of TBX3OS1 mRNA (PMID 36189433)
- [mono-(2-ethylhexyl)phthalate co-treated with Tretinoin] results in increased expression of TCERG1L mRNA (PMID 36189433)
- [mono-(2-ethylhexyl)phthalate co-treated with Tretinoin] results in decreased expression of TCL1 mRNA (PMID 36189433)
- [mono-(2-ethylhexyl)phthalate co-treated with Tretinoin] results in decreased expression of TDH mRNA (PMID 36189433)
- [mono-(2-ethylhexyl)phthalate co-treated with Tretinoin] results in decreased expression of TDRD5 mRNA (PMID 36189433)
- [bisphenol F co-treated with Tretinoin] results in decreased expression of TEDDM1B mRNA (PMID 30951980)
- [bisphenol S co-treated with Tretinoin] results in decreased expression of TEDDM1B mRNA (PMID 30951980)
- [mono-(2-ethylhexyl)phthalate co-treated with Tretinoin] results in decreased expression of TEF mRNA (PMID 36189433)
- [mono-(2-ethylhexyl)phthalate co-treated with Tretinoin] results in decreased expression of TEKT5 mRNA (PMID 36189433)
- [mono-(2-ethylhexyl)phthalate co-treated with Tretinoin] results in decreased expression of TENM1 mRNA (PMID 36189433)
- [mono-(2-ethylhexyl)phthalate co-treated with Tretinoin] results in decreased expression of TEPP mRNA (PMID 36189433)
- [mono-(2-ethylhexyl)phthalate co-treated with Tretinoin] results in increased expression of TERB1 mRNA (PMID 36189433)
- [mono-(2-ethylhexyl)phthalate co-treated with Tretinoin] results in increased expression of TERB2 mRNA (PMID 36189433)
- [mono-(2-ethylhexyl)phthalate co-treated with Tretinoin] results in increased expression of TEX11 mRNA (PMID 36189433)
- [mono-(2-ethylhexyl)phthalate co-treated with Tretinoin] results in increased expression of TEX13B mRNA (PMID 36189433)
- [mono-(2-ethylhexyl)phthalate co-treated with Tretinoin] results in increased expression of TEX13D mRNA (PMID 36189433)
- [bisphenol F co-treated with Tretinoin] results in decreased expression of TEX19.1 mRNA (PMID 30951980)
- [bisphenol S co-treated with Tretinoin] results in decreased expression of TEX19.1 mRNA (PMID 30951980)
- [mono-(2-ethylhexyl)phthalate co-treated with Tretinoin] results in decreased expression of TEX21 mRNA (PMID 36189433)
- [mono-(2-ethylhexyl)phthalate co-treated with Tretinoin] results in decreased expression of TFAP2C mRNA (PMID 36189433)
- [mono-(2-ethylhexyl)phthalate co-treated with Tretinoin] results in decreased expression of TFAP2E mRNA (PMID 36189433)
- [mono-(2-ethylhexyl)phthalate co-treated with Tretinoin] results in decreased expression of TFCP2L1 mRNA (PMID 36189433)
- [mono-(2-ethylhexyl)phthalate co-treated with Tretinoin] results in decreased expression of TFR2 mRNA (PMID 36189433)
- [mono-(2-ethylhexyl)phthalate co-treated with Tretinoin] results in increased expression of TFRC mRNA (PMID 36189433)
- [mono-(2-ethylhexyl)phthalate co-treated with Tretinoin] results in decreased expression of TGFA mRNA (PMID 36189433)
- Tretinoin promotes the reaction [Tetrachlorodibenzodioxin results in decreased expression of TGFA protein] (PMID 2260090)
- [bisphenol A co-treated with Tretinoin] results in decreased expression of TGFB1 mRNA (PMID 30951980)
- [bisphenol F co-treated with Tretinoin] results in decreased expression of TGFB1 mRNA (PMID 30951980)
- [bisphenol S co-treated with Tretinoin] results in decreased expression of TGFB1 mRNA (PMID 30951980)
- Tretinoin inhibits the reaction [Carbon Tetrachloride results in increased expression of TGFB1 protein] (PMID 18397230)
- Tretinoin promotes the reaction [Tetrachlorodibenzodioxin results in decreased expression of TGFB1 protein] (PMID 2260090)
- Vitamin D inhibits the reaction [Tretinoin results in decreased susceptibility to TGFB1 protein] (PMID 21152098)
- [bisphenol A co-treated with Tretinoin] results in decreased expression of TGFB2 mRNA (PMID 30951980)
- [bisphenol F co-treated with Tretinoin] results in decreased expression of TGFB2 mRNA (PMID 30951980)
- [bisphenol F co-treated with Tretinoin] results in decreased expression of TGFB3 mRNA (PMID 30951980)
- [bisphenol S co-treated with Tretinoin] results in decreased expression of TGFB3 mRNA (PMID 30951980)
- [bisphenol A co-treated with Tretinoin] results in decreased expression of TGFBI mRNA (PMID 30951980)
- [bisphenol F co-treated with Tretinoin] results in decreased expression of TGFBI mRNA (PMID 30951980)
- [bisphenol S co-treated with Tretinoin] results in decreased expression of TGFBI mRNA (PMID 30951980)
- [bisphenol A co-treated with Tretinoin] results in decreased expression of TGFBR2 mRNA (PMID 30951980)
- [bisphenol F co-treated with Tretinoin] results in decreased expression of TGFBR2 mRNA (PMID 30951980)
- [bisphenol S co-treated with Tretinoin] results in decreased expression of TGFBR2 mRNA (PMID 30951980)
- TGIF1 gene mutant form results in increased susceptibility to Tretinoin (PMID 16428452)
- [mono-(2-ethylhexyl)phthalate co-treated with Tretinoin] results in increased expression of TGM5 mRNA (PMID 36189433)
- [bisphenol A co-treated with Tretinoin] results in decreased expression of TH mRNA (PMID 30951980)
- [mono-(2-ethylhexyl)phthalate co-treated with Tretinoin] results in decreased expression of TH mRNA (PMID 36189433)
- [mono-(2-ethylhexyl)phthalate co-treated with Tretinoin] results in decreased expression of THAP8 mRNA (PMID 36189433)
- [bisphenol A co-treated with Tretinoin] results in decreased expression of THBS1 mRNA (PMID 30951980)
- [bisphenol F co-treated with Tretinoin] results in decreased expression of THBS1 mRNA (PMID 30951980)
- [bisphenol S co-treated with Tretinoin] results in decreased expression of THBS1 mRNA (PMID 30951980)
- [bisphenol A co-treated with Tretinoin] results in decreased expression of THBS2 mRNA (PMID 30951980)
- [bisphenol F co-treated with Tretinoin] results in decreased expression of THBS2 mRNA (PMID 30951980)
- [bisphenol S co-treated with Tretinoin] results in decreased expression of THBS2 mRNA (PMID 30951980)
- [bisphenol S co-treated with Tretinoin] results in decreased expression of THOC2L mRNA (PMID 30951980)
- [mono-(2-ethylhexyl)phthalate co-treated with Tretinoin] results in decreased expression of THSD7B mRNA (PMID 36189433)
- [bisphenol A co-treated with Tretinoin] results in decreased expression of TIMP1 mRNA (PMID 30951980)
- [bisphenol F co-treated with Tretinoin] results in decreased expression of TIMP1 mRNA (PMID 30951980)
- [bisphenol F co-treated with Tretinoin] results in decreased expression of TIMP3 mRNA (PMID 30951980)
- [bisphenol F co-treated with Tretinoin] results in decreased expression of TINAGL1 mRNA (PMID 30951980)
- [mono-(2-ethylhexyl)phthalate co-treated with Tretinoin] results in increased expression of TINAGL1 mRNA (PMID 36189433)
- [mono-(2-ethylhexyl)phthalate co-treated with Tretinoin] results in increased expression of TKTL2 mRNA (PMID 36189433)
- [mono-(2-ethylhexyl)phthalate co-treated with Tretinoin] results in decreased expression of TLCD3B mRNA (PMID 36189433)
- [mono-(2-ethylhexyl)phthalate co-treated with Tretinoin] results in increased expression of TLCD4 mRNA (PMID 36189433)
- [mono-(2-ethylhexyl)phthalate co-treated with Tretinoin] results in decreased expression of TLL1 mRNA (PMID 36189433)
- [mono-(2-ethylhexyl)phthalate co-treated with Tretinoin] results in decreased expression of TLR2 mRNA (PMID 36189433)
- [bisphenol S co-treated with Tretinoin] results in decreased expression of TM7SF2 mRNA (PMID 30951980)
- [bisphenol F co-treated with Tretinoin] results in decreased expression of TMBIM1 mRNA (PMID 30951980)
- [bisphenol S co-treated with Tretinoin] results in decreased expression of TMBIM4 mRNA (PMID 30951980)
- [bisphenol F co-treated with Tretinoin] results in decreased expression of TMC7 mRNA (PMID 30951980)
- [mono-(2-ethylhexyl)phthalate co-treated with Tretinoin] results in decreased expression of TMEFF2 mRNA (PMID 36189433)
- [mono-(2-ethylhexyl)phthalate co-treated with Tretinoin] results in increased expression of TMEM114 mRNA (PMID 36189433)
- [mono-(2-ethylhexyl)phthalate co-treated with Tretinoin] results in increased expression of TMEM117 mRNA (PMID 36189433)
- [bisphenol F co-treated with Tretinoin] results in decreased expression of TMEM119 mRNA (PMID 30951980)
- [bisphenol S co-treated with Tretinoin] results in decreased expression of TMEM119 mRNA (PMID 30951980)
- [mono-(2-ethylhexyl)phthalate co-treated with Tretinoin] results in decreased expression of TMEM132C mRNA (PMID 36189433)
- [bisphenol S co-treated with Tretinoin] results in decreased expression of TMEM147 mRNA (PMID 30951980)
- [mono-(2-ethylhexyl)phthalate co-treated with Tretinoin] results in decreased expression of TMEM150C mRNA (PMID 36189433)
- [bisphenol A co-treated with Tretinoin] results in decreased expression of TMEM176A mRNA (PMID 30951980)
- [mono-(2-ethylhexyl)phthalate co-treated with Tretinoin] results in decreased expression of TMEM178B mRNA (PMID 36189433)
- [bisphenol S co-treated with Tretinoin] results in decreased expression of TMEM179B mRNA (PMID 30951980)
- [bisphenol A co-treated with Tretinoin] results in decreased expression of TMEM254 mRNA (PMID 30951980)
- [bisphenol A co-treated with Tretinoin] results in increased expression of TMEM254 mRNA (PMID 30951980)
- [bisphenol F co-treated with Tretinoin] results in decreased expression of TMEM254 mRNA (PMID 30951980)
- [bisphenol F co-treated with Tretinoin] results in increased expression of TMEM254 mRNA (PMID 30951980)
- [bisphenol S co-treated with Tretinoin] results in decreased expression of TMEM254 mRNA (PMID 30951980)
- [bisphenol S co-treated with Tretinoin] results in increased expression of TMEM254 mRNA (PMID 30951980)
- [mono-(2-ethylhexyl)phthalate co-treated with Tretinoin] results in increased expression of TMEM255A mRNA (PMID 36189433)
- [bisphenol S co-treated with Tretinoin] results in decreased expression of TMEM256 mRNA (PMID 30951980)
- [bisphenol A co-treated with Tretinoin] results in decreased expression of TMEM258 mRNA (PMID 30951980)
- [bisphenol F co-treated with Tretinoin] results in decreased expression of TMEM258 mRNA (PMID 30951980)
- [bisphenol S co-treated with Tretinoin] results in decreased expression of TMEM258 mRNA (PMID 30951980)
- [mono-(2-ethylhexyl)phthalate co-treated with Tretinoin] results in decreased expression of TMEM26 mRNA (PMID 36189433)
- [mono-(2-ethylhexyl)phthalate co-treated with Tretinoin] results in decreased expression of TMEM52 mRNA (PMID 36189433)
- [mono-(2-ethylhexyl)phthalate co-treated with Tretinoin] results in increased expression of TMEM54 mRNA (PMID 36189433)
- [mono-(2-ethylhexyl)phthalate co-treated with Tretinoin] results in increased expression of TMEM59L mRNA (PMID 36189433)
- [mono-(2-ethylhexyl)phthalate co-treated with Tretinoin] results in decreased expression of TMEM72 mRNA (PMID 36189433)
- [mono-(2-ethylhexyl)phthalate co-treated with Tretinoin] results in decreased expression of TMOD1 mRNA (PMID 36189433)
- [bisphenol F co-treated with Tretinoin] results in decreased expression of TMSB15B2 mRNA (PMID 30951980)
- [bisphenol A co-treated with Tretinoin] results in increased expression of TMSB15L mRNA (PMID 30951980)
- [bisphenol S co-treated with Tretinoin] results in increased expression of TMSB15L mRNA (PMID 30951980)
- [bisphenol F co-treated with Tretinoin] results in decreased expression of TMTC3 mRNA (PMID 30951980)
- [bisphenol A co-treated with Tretinoin] results in decreased expression of TNC mRNA (PMID 30951980)
- [bisphenol F co-treated with Tretinoin] results in decreased expression of TNC mRNA (PMID 30951980)
- [bisphenol S co-treated with Tretinoin] results in decreased expression of TNC mRNA (PMID 30951980)
- [bisphenol A co-treated with Tretinoin] results in decreased expression of TNFRSF10B mRNA (PMID 30951980)
- [bisphenol F co-treated with Tretinoin] results in decreased expression of TNFRSF10B mRNA (PMID 30951980)
- [bisphenol A co-treated with Tretinoin] results in decreased expression of TNFRSF12A mRNA (PMID 30951980)
- [bisphenol F co-treated with Tretinoin] results in decreased expression of TNFRSF12A mRNA (PMID 30951980)
- [mono-(2-ethylhexyl)phthalate co-treated with Tretinoin] results in increased expression of TNFRSF13B mRNA (PMID 36189433)
- [bisphenol F co-treated with Tretinoin] results in decreased expression of TNFRSF1A mRNA (PMID 30951980)
- [bisphenol S co-treated with Tretinoin] results in decreased expression of TNFRSF1A mRNA (PMID 30951980)
- [mono-(2-ethylhexyl)phthalate co-treated with Tretinoin] results in increased expression of TNFRSF21 mRNA (PMID 36189433)
- [mono-(2-ethylhexyl)phthalate co-treated with Tretinoin] results in increased expression of TNFSF13B mRNA (PMID 36189433)
- [mono-(2-ethylhexyl)phthalate co-treated with Tretinoin] results in decreased expression of TNNC2 mRNA (PMID 36189433)
- [mono-(2-ethylhexyl)phthalate co-treated with Tretinoin] results in increased expression of TNNT1 mRNA (PMID 36189433)
- [mono-(2-ethylhexyl)phthalate co-treated with Tretinoin] results in decreased expression of TNNT2 mRNA (PMID 36189433)
- [mono-(2-ethylhexyl)phthalate co-treated with Tretinoin] results in decreased expression of TOGARAM2 mRNA (PMID 36189433)
- [mono-(2-ethylhexyl)phthalate co-treated with Tretinoin] results in increased expression of TOX2 mRNA (PMID 36189433)
- [mono-(2-ethylhexyl)phthalate co-treated with Tretinoin] results in increased expression of TPBGL mRNA (PMID 36189433)
- [bisphenol A co-treated with Tretinoin] results in decreased expression of TPM1 mRNA (PMID 30951980)
- [bisphenol F co-treated with Tretinoin] results in decreased expression of TPM1 mRNA (PMID 30951980)
- [bisphenol A co-treated with Tretinoin] results in decreased expression of TPM2 mRNA (PMID 30951980)
- [bisphenol F co-treated with Tretinoin] results in decreased expression of TPM2 mRNA (PMID 30951980)
- [bisphenol A co-treated with Tretinoin] results in decreased expression of TPRA1 mRNA (PMID 30951980)
- [bisphenol S co-treated with Tretinoin] results in decreased expression of TPRA1 mRNA (PMID 30951980)
- [mono-(2-ethylhexyl)phthalate co-treated with Tretinoin] results in increased expression of TRAP1A mRNA (PMID 36189433)
- [mono-(2-ethylhexyl)phthalate co-treated with Tretinoin] results in increased expression of TRH mRNA (PMID 36189433)
- [mono-(2-ethylhexyl)phthalate co-treated with Tretinoin] results in increased expression of TRIB3 mRNA (PMID 36189433)
- [bisphenol F co-treated with Tretinoin] results in decreased expression of TRIM16 mRNA (PMID 30951980)
- [bisphenol A co-treated with Tretinoin] results in decreased expression of TRIM29 mRNA (PMID 30951980)
- [bisphenol F co-treated with Tretinoin] results in decreased expression of TRIM29 mRNA (PMID 30951980)
- [bisphenol S co-treated with Tretinoin] results in decreased expression of TRIM29 mRNA (PMID 30951980)
- [mono-(2-ethylhexyl)phthalate co-treated with Tretinoin] results in decreased expression of TRIM30B mRNA (PMID 36189433)
- [mono-(2-ethylhexyl)phthalate co-treated with Tretinoin] results in decreased expression of TRIM61 mRNA (PMID 36189433)
- [mono-(2-ethylhexyl)phthalate co-treated with Tretinoin] results in increased expression of TRIM72 mRNA (PMID 36189433)
- [mono-(2-ethylhexyl)phthalate co-treated with Tretinoin] results in decreased expression of TRIM9 mRNA (PMID 36189433)
- [mono-(2-ethylhexyl)phthalate co-treated with Tretinoin] results in decreased expression of TRIML1 mRNA (PMID 36189433)
- [mono-(2-ethylhexyl)phthalate co-treated with Tretinoin] results in decreased expression of TRIML2 mRNA (PMID 36189433)
- [bisphenol S co-treated with Tretinoin] results in decreased expression of TRMT61A mRNA (PMID 30951980)
- [mono-(2-ethylhexyl)phthalate co-treated with Tretinoin] results in decreased expression of TRP63 mRNA (PMID 36189433)
- [mono-(2-ethylhexyl)phthalate co-treated with Tretinoin] results in decreased expression of TRPC4 mRNA (PMID 36189433)
- [mono-(2-ethylhexyl)phthalate co-treated with Tretinoin] results in decreased expression of TRPC6 mRNA (PMID 36189433)
- [mono-(2-ethylhexyl)phthalate co-treated with Tretinoin] results in increased expression of TRPM3 mRNA (PMID 36189433)
- [mono-(2-ethylhexyl)phthalate co-treated with Tretinoin] results in decreased expression of TRPV4 mRNA (PMID 36189433)
- [bisphenol S co-treated with Tretinoin] results in decreased expression of TSEN15 mRNA (PMID 30951980)
- [mono-(2-ethylhexyl)phthalate co-treated with Tretinoin] results in decreased expression of TSPAN15 mRNA (PMID 36189433)
- [mono-(2-ethylhexyl)phthalate co-treated with Tretinoin] results in increased expression of TSPAN32 mRNA (PMID 36189433)
- [mono-(2-ethylhexyl)phthalate co-treated with Tretinoin] results in decreased expression of TSPAN8 mRNA (PMID 36189433)
- [mono-(2-ethylhexyl)phthalate co-treated with Tretinoin] results in decreased expression of TSPOAP1 mRNA (PMID 36189433)
- [mono-(2-ethylhexyl)phthalate co-treated with Tretinoin] results in decreased expression of TTC39AOS1 mRNA (PMID 36189433)
- [mono-(2-ethylhexyl)phthalate co-treated with Tretinoin] results in decreased expression of TTLL3 mRNA (PMID 36189433)
- [mono-(2-ethylhexyl)phthalate co-treated with Tretinoin] results in increased expression of TUBA3A mRNA (PMID 36189433)
- [bisphenol S co-treated with Tretinoin] results in decreased expression of TUBA3B mRNA (PMID 30951980)
- [mono-(2-ethylhexyl)phthalate co-treated with Tretinoin] results in increased expression of TUBA3B mRNA (PMID 36189433)
- Tetrachlorodibenzodioxin inhibits the reaction [Tretinoin results in increased expression of TUBB3 mRNA] (PMID 34627992)
- Tetrachlorodibenzodioxin inhibits the reaction [Tretinoin results in increased expression of TUBB3 protein] (PMID 34627992)
- [bisphenol S co-treated with Tretinoin] results in decreased expression of TYSND1 mRNA (PMID 30951980)
- [bisphenol F co-treated with Tretinoin] results in increased expression of UBALD2 mRNA (PMID 30951980)
- [bisphenol S co-treated with Tretinoin] results in decreased expression of UBALD2 mRNA (PMID 30951980)
- [mono-(2-ethylhexyl)phthalate co-treated with Tretinoin] results in increased expression of UBAP1L mRNA (PMID 36189433)
- [mono-(2-ethylhexyl)phthalate co-treated with Tretinoin] results in increased expression of UGT8A mRNA (PMID 36189433)
- [mono-(2-ethylhexyl)phthalate co-treated with Tretinoin] results in decreased expression of UNC13D mRNA (PMID 36189433)
- [bisphenol F co-treated with Tretinoin] results in decreased expression of UNC5B mRNA (PMID 30951980)
- [bisphenol A co-treated with Tretinoin] results in decreased expression of UQCR10 mRNA (PMID 30951980)
- USP18 protein results in decreased susceptibility to Tretinoin (PMID 22752428)
- [mono-(2-ethylhexyl)phthalate co-treated with Tretinoin] results in decreased expression of UTF1 mRNA (PMID 36189433)
- [bisphenol F co-treated with Tretinoin] results in decreased expression of VASN mRNA (PMID 30951980)
- [mono-(2-ethylhexyl)phthalate co-treated with Tretinoin] results in decreased expression of VCAM1 mRNA (PMID 36189433)
- [mono-(2-ethylhexyl)phthalate co-treated with Tretinoin] results in increased expression of VDR mRNA (PMID 36189433)
- [mono-(2-ethylhexyl)phthalate co-treated with Tretinoin] results in decreased expression of VEGFD mRNA (PMID 36189433)
- [mono-(2-ethylhexyl)phthalate co-treated with Tretinoin] results in increased expression of VEPH1 mRNA (PMID 36189433)
- [mono-(2-ethylhexyl)phthalate co-treated with Tretinoin] results in increased expression of VIPR1 mRNA (PMID 36189433)
- [mono-(2-ethylhexyl)phthalate co-treated with Tretinoin] results in decreased expression of VMN2R12 mRNA (PMID 36189433)
- [mono-(2-ethylhexyl)phthalate co-treated with Tretinoin] results in increased expression of VSIG1 mRNA (PMID 36189433)
- [mono-(2-ethylhexyl)phthalate co-treated with Tretinoin] results in decreased expression of VSTM2A mRNA (PMID 36189433)
- [mono-(2-ethylhexyl)phthalate co-treated with Tretinoin] results in decreased expression of VSTM2L mRNA (PMID 36189433)
- [mono-(2-ethylhexyl)phthalate co-treated with Tretinoin] results in increased expression of VWA3A mRNA (PMID 36189433)
- [mono-(2-ethylhexyl)phthalate co-treated with Tretinoin] results in decreased expression of VWF mRNA (PMID 36189433)
- [mono-(2-ethylhexyl)phthalate co-treated with Tretinoin] results in increased expression of VXN mRNA (PMID 36189433)
- [bisphenol S co-treated with Tretinoin] results in decreased expression of WBP1 mRNA (PMID 30951980)
- [mono-(2-ethylhexyl)phthalate co-treated with Tretinoin] results in increased expression of WBP2NL mRNA (PMID 36189433)
- [mono-(2-ethylhexyl)phthalate co-treated with Tretinoin] results in increased expression of WDR25 mRNA (PMID 36189433)
- [mono-(2-ethylhexyl)phthalate co-treated with Tretinoin] results in decreased expression of WDR64 mRNA (PMID 36189433)
- [mono-(2-ethylhexyl)phthalate co-treated with Tretinoin] results in decreased expression of WFDC10 mRNA (PMID 36189433)
- [mono-(2-ethylhexyl)phthalate co-treated with Tretinoin] results in increased expression of WFDC15A mRNA (PMID 36189433)
- [mono-(2-ethylhexyl)phthalate co-treated with Tretinoin] results in increased expression of WFDC18 mRNA (PMID 36189433)
- [bisphenol F co-treated with Tretinoin] results in decreased expression of WFDC2 mRNA (PMID 30951980)
- [mono-(2-ethylhexyl)phthalate co-treated with Tretinoin] results in decreased expression of WFDC2 mRNA (PMID 36189433)
- [mono-(2-ethylhexyl)phthalate co-treated with Tretinoin] results in decreased expression of WFDC8 mRNA (PMID 36189433)
- [mono-(2-ethylhexyl)phthalate co-treated with Tretinoin] results in increased expression of WIF1 mRNA (PMID 36189433)
- [mono-(2-ethylhexyl)phthalate co-treated with Tretinoin] results in decreased expression of WNT3 mRNA (PMID 36189433)
- [mono-(2-ethylhexyl)phthalate co-treated with Tretinoin] results in increased expression of WNT4 mRNA (PMID 36189433)
- AGN 193109 inhibits the reaction [Tretinoin results in increased expression of WNT7B mRNA] (PMID 16505366)
- [mono-(2-ethylhexyl)phthalate co-treated with Tretinoin] results in increased expression of WNT8A mRNA (PMID 36189433)
- [mono-(2-ethylhexyl)phthalate co-treated with Tretinoin] results in increased expression of WT1OS mRNA (PMID 36189433)
- [mono-(2-ethylhexyl)phthalate co-treated with Tretinoin] results in decreased expression of XAF1 mRNA (PMID 36189433)
- Tretinoin promotes the reaction [Tetradecanoylphorbol Acetate results in increased activity of XDH protein] (PMID 3677084)
- [mono-(2-ethylhexyl)phthalate co-treated with Tretinoin] results in decreased expression of XKRX mRNA (PMID 36189433)
- [mono-(2-ethylhexyl)phthalate co-treated with Tretinoin] results in increased expression of XLR4B mRNA (PMID 36189433)
- [mono-(2-ethylhexyl)phthalate co-treated with Tretinoin] results in increased expression of XLR4C mRNA (PMID 36189433)
- [mono-(2-ethylhexyl)phthalate co-treated with Tretinoin] results in decreased expression of ZAR1 mRNA (PMID 36189433)
- [mono-(2-ethylhexyl)phthalate co-treated with Tretinoin] results in increased expression of ZBTB7C mRNA (PMID 36189433)
